Glycan: (Gal)2 (GalNAc)3 (Neu5Ac)2 (Neu5Gc)1 (Ser/Thr)1
KEGG glycan G04135

## Properties
- Mass: 1823.6 (Ser/Thr)
- Composition: (Gal)2 (GalNAc)3 (Neu5Ac)2 (Neu5Gc)1 (Ser/Thr)1

## Reactions
- CMP-N-acetylneuraminate + G04461 <=> CMP + G04135 (R06274, EC 2.4.99.-)

## Cross-references
- CCSD
- GlyTouCan: G10721QW
- JCGGDB: JCGG-STR001056
